MNXR206624: reaction in the MetaNetX namespace

Reaction: acetyl-CoA (MNXM1104266) + (2S,6R,10R)-Trimethyl-hendecanoyl-CoA (MNXM30997) = 3-oxo-(4R,8R,12R)-trimethyl-tridecanoyl-CoA (MNXM1560419) + 4 H(+) (MNXM1) + CoA (MNXM727276)
Mass and charge balanced.

The same reaction in each source database:
- VMH RE3097X: Coenzyme A + 3-oxo-(4R,8R,12R)-trimethyl-tridecanoyl-CoA => Acetyl-CoA + (2R,6R,10R)-trimethyl-hendecanoyl-CoA
